Ethanolamine degradation in Salmonella typhimurium (strain LT2 / SGSC1412 / ATCC 700720)

Class: Amine and polyamine degradation

Member: Ethanolamine ammonia-lyase reactivase EutA, gene eutA (STM2459), UniProt Q9ZFV2
  Location: Bacterial microcompartment
  Function: Reactivates suicidally inhibited ethanolamine ammonia-lyase (EAL), cyanocobalamin-inactivated EAL and O(2)-inactivated EAL; requires Mg(2+), ATP and adenosylcobalamin. Reactivation probably occurs by the ATP-dependent exchange of cobalamin (By similarity). Protects EAL from inhibition by CN-B12, does not have adenosylation activity (Probable) (PubMed:15516577).
  Function: Expression of the eut operon allows this bacteria to use ethanolamine as a carbon, nitrogen and energy source. It relies on cobalamin (vitamin B12) both as a cofactor for the ethanolamine ammonia-lyase (EAL) activity and to induce the operon (PubMed:3045078). EA enhances bacterial survival in macrophages in a concentration-dependent manner, suggesting it is an important nutrient during infection (PubMed:29531136).
  Evidence for the pathway: experimental (PMID:3045078)
Member: Ethanolamine ammonia-lyase large subunit, gene eutB (STM2458), UniProt P19264, EC 4.3.1.7
  ethanolamine = acetaldehyde + NH4(+) [RHEA:15313] PMID:1550360, PMID:2656649, PMID:3045078
  Cofactors: adenosylcob(III)alamin
  Location: Bacterial microcompartment
  Function: Catalyzes the deamination of various vicinal amino-alcohols to oxo compounds (Probable). It is spontaneously inactivated by its substrate and reactivated by EutA (By similarity). May play a role in BMC assembly or maintenance (Probable).
  Function: Expression of the eut operon allows this bacteria to use ethanolamine (EA) as a carbon, nitrogen and energy source. It relies on cobalamin (vitamin B12) both as a cofactor for the ethanolamine ammonia-lyase activity and to induce the operon. EA enhances bacterial survival in macrophages in a concentration-dependent manner, suggesting it is an important nutrient during infection (PubMed:29531136).
  Evidence for the pathway: experimental (PMID:3045078)
Member: Ethanolamine ammonia-lyase small subunit, gene eutC (STM2457), UniProt P19265, EC 4.3.1.7
  ethanolamine = acetaldehyde + NH4(+) [RHEA:15313] PMID:1550360, PMID:2656649, PMID:3045078
  Cofactors: adenosylcob(III)alamin
  Location: Bacterial microcompartment
  Function: Catalyzes the deamination of various vicinal amino-alcohols to oxo compounds (Probable). It is spontaneously inactivated by its substrate and reactivated by EutA (By similarity). May play a role in bacterial microcompartment (BMC) assembly or maintenance (Probable). Directly targeted to the BMC (PubMed:22428024, PubMed:27063436, PubMed:27450681).
  Function: Expression of the eut operon allows this bacteria to use ethanolamine (EA) as a carbon, nitrogen and energy source. It relies on cobalamin (vitamin B12) both as a cofactor for the ethanolamine ammonia-lyase activity and to induce the operon. EA enhances bacterial survival in macrophages in a concentration-dependent manner, suggesting it is an important nutrient during infection (PubMed:29531136).
  Evidence for the pathway: experimental (PMID:3045078)
Member: Phosphate acetyltransferase EutD, gene eutD (STM2466), UniProt P41790, EC 2.3.1.8
  acetyl-CoA + phosphate = acetyl phosphate + CoA [RHEA:19521] PMID:14996820
  Location: Bacterial microcompartment
  Function: Required for the use of ethanolamide (EA) as carbon, but not nitrogen, source (Probable). Involved in acetate metabolism during growth on EA, when expressed independently of the eut operon it can restore growth to a double pta-acs deletion mutant (PubMed:14996820). Required for acetate excretion during growth on EA (PubMed:16272400).
  Function: Expression of the eut operon allows this bacteria to use ethanolamine (EA) as a carbon, nitrogen and energy source. It relies on cobalamin (vitamin B12) both as a cofactor for the ethanolamine ammonia-lyase (EAL) activity and to induce the operon (PubMed:3045078). EA enhances bacterial survival in macrophages in a concentration-dependent manner, suggesting it is an important nutrient during infection (PubMed:29531136).
  Evidence for the pathway: experimental (PMID:3045078)
Member: Acetaldehyde dehydrogenase (acetylating) EutE, gene eutE (STM2463), UniProt P41793, EC 1.2.1.10
  acetaldehyde + NAD(+) + CoA <=> acetyl-CoA + NADH + H(+) [RHEA:23288] PMID:21803884
  Location: Bacterial microcompartment
  Function: Acts as the second step in ethanolamine degradation by converting acetaldehyde into acetyl-CoA (Probable) (PubMed:21803884). Has a very strong preference for NAD(+) over NADP(+) in both catalytic directions (PubMed:21803884). May play a role in bacterial microcompartment (BMC) assembly or maintenance (Probable). Directly targeted to the BMC (PubMed:27450681).
  Function: Expression of the eut operon allows this bacteria to use ethanolamine (EA) as a carbon, nitrogen and energy source. It relies on cobalamin (vitamin B12) both as a cofactor for the ethanolamine ammonia-lyase (EAL) activity and to induce the operon (PubMed:3045078). EA enhances bacterial survival in macrophages in a concentration-dependent manner, suggesting it is an important nutrient during infection (PubMed:29531136).
  Evidence for the pathway: experimental (PMID:3045078)
Member: Probable alcohol dehydrogenase EutG, gene eutG (STM2461), UniProt P41795, EC 1.1.1.1
  ethanol + NAD(+) = acetaldehyde + NADH + H(+) [RHEA:25290] PMID:10464203, PMID:16585748, PMID:7868611
  Cofactors: Fe cation
  Location: Bacterial microcompartment
  Evidence for the pathway: experimental (PMID:3045078)
Member: Probable ethanolamine permease EutH, gene eutH (STM2460), UniProt P41796
  ethanolamine(in) = ethanolamine(out) [RHEA:32747] PMID:15466042, PMID:29531136
  Location: Cell inner membrane; Multi-pass membrane protein
  Function: Probably involved in the diffusion of protonated ethanolamine (EA) into the cell at low pH. At low pH most EA is protonated, and this permease becomes necessary (Probable). Contributes to bacterial survival and replication in acidified macrophage vacuoles, but not to bacterial uptake by macrophages (PubMed:29531136).
  Function: Expression of the eut operon allows this bacteria to use ethanolamine (EA) as a carbon, nitrogen and energy source. It relies on cobalamin (vitamin B12) both as a cofactor for the ethanolamine ammonia-lyase (EAL) activity and to induce the operon (PubMed:3045078). EA enhances bacterial survival in macrophages in a concentration-dependent manner, suggesting it is an important nutrient during infection (PubMed:29531136).
  Evidence for the pathway: experimental (PMID:3045078)
Member: Ethanolamine utilization protein EutJ, gene eutJ (STM2462), UniProt P0A206
  Function: May protect ethanolamine ammonia-lyase (EAL, eutB-eutC) from inhibition, may function in assembling the bacterial microcompartment and/or in refolding EAL, suggesting it may have chaperone activity (Probable). Overexpression of eutJ and eutS in E.coli leads to multiple BMC-like structures; eutS expression alone leads to 1 BMC-like structure per cell (PubMed:27063436).
  Function: Expression of the eut operon allows this bacteria to use ethanolamine (EA) as a carbon, nitrogen and energy source. It relies on cobalamin (vitamin B12) both as a cofactor for the ethanolamine ammonia-lyase (EAL) activity and to induce the operon (PubMed:3045078). EA enhances bacterial survival in macrophages in a concentration-dependent manner, suggesting it is an important nutrient during infection (PubMed:29531136).
  Evidence for the pathway: experimental (PMID:3045078)
Member: Bacterial microcompartment shell protein EutK, gene eutK (STM2455), UniProt Q9ZFU8
  Location: Bacterial microcompartment
  Function: A component of the bacterial microcompartment (BMC) shell dedicated to ethanolamine degradation. Expression of eutK, eutL, eutM, eutN, eutS (eutSMNLK) in E.coli leads to formation of a single BMC (PubMed:22428024, PubMed:27063436). Coexpression of eutQ with eutSMNLK permits E.coli to make cells with more than one mobile BMC, as is usual in vivo (PubMed:27063436).
  Function: The ethanolamine (EA) catabolic bacterial microcompartment (BMC) probably concentrates low levels of ethanolamine catabolic enzymes, concentrates volatile reaction intermediates, keeps the level of toxic acetaldehyde low, generates enough acetyl-CoA to support cell growth, and maintains a pool of free coenzyme A (CoA) and NAD (Probable) (PubMed:16585748). Deletion of BMC genes (eutK, eutL, eutM) restores growth of eutD deletions, suggesting there are dedicated pools of coenzyme A (CoA) and NAD in the BMC (PubMed:23585538).
  Function: Expression of the eut operon allows this bacteria to use ethanolamine as a carbon, nitrogen and energy source. It relies on cobalamin (vitamin B12) both as a cofactor for the ethanolamine ammonia-lyase (EAL) activity and to induce the operon (PubMed:3045078). EA enhances bacterial survival in macrophages in a concentration-dependent manner, suggesting it is an important nutrient during infection (PubMed:29531136).
  Evidence for the pathway: experimental (PMID:3045078)
Member: Bacterial microcompartment shell protein EutL, gene eutL (STM2456), UniProt P0A1C9
  Location: Bacterial microcompartment
  Function: A component of the bacterial microcompartment (BMC) shell dedicated to ethanolamine degradation (PubMed:22428024, PubMed:27063436). Forms a hexagonal trimer with 3 small channels and a large central pore that has been seen in both open and closed forms and is probably used for gated transport into and out of the BMC (By similarity). Ethanolamine-binding by the small channels has been hypothesized to stabilize the EutL central pore in a closed (non-transporting) state. An open pore is thought to be large enough to transport ATP and/or cobalamin (By similarity). Expression of eutK, eutL, eutM, eutN, eutS (eutSMNLK) in E.coli leads to formation of a single BMC (PubMed:22428024, PubMed:27063436). Coexpression of eutQ with eutSMNLK permits E.coli to make cells with more than one mobile BMC, as is usual in vivo (PubMed:27063436).
  Function: The ethanolamine (EA) catabolic bacterial microcompartment (BMC) probably concentrates low levels of ethanolamine catabolic enzymes, concentrates volatile reaction intermediates, keeps the level of toxic acetaldehyde low, generates enough acetyl-CoA to support cell growth, and maintains a pool of free coenzyme A (CoA) and NAD (Probable) (PubMed:16585748). Deletion of BMC genes (eutK, eutL, eutM) restores growth of eutD deletions, suggesting there are dedicated pools of coenzyme A (CoA) and NAD in the BMC (PubMed:23585538).
  Function: Expression of the eut operon allows this bacteria to use ethanolamine as a carbon, nitrogen and energy source. It relies on cobalamin (vitamin B12) both as a cofactor for the ethanolamine ammonia-lyase (EAL) activity and to induce the operon (PubMed:3045078). EA enhances bacterial survival in macrophages in a concentration-dependent manner, suggesting it is an important nutrient during infection (PubMed:29531136).
  Evidence for the pathway: experimental (PMID:3045078)
Member: Bacterial microcompartment shell protein EutM, gene eutM (STM2465), UniProt P41791
  Location: Bacterial microcompartment
  Function: Probably a major component of the bacterial microcompartment (BMC) shell dedicated to ethanolamine degradation (PubMed:22428024, PubMed:27063436). Each homohexamer has a central pore with an opening of up to 8.6 Angstroms. A positively-charged funnel leads to the pore from each side of the hexamer. The pore probably allows metabolite passage into and out of the BMC (By similarity). Expression of eutK, eutL, eutM, eutN, eutS (eutSMNLK) in E.coli leads to formation of a single BMC. Expression alone leads to thick filaments that interfere with cell separation (PubMed:22428024, PubMed:27063436). Coexpression of eutQ with eutSMNLK permits E.coli to make cells with more than one mobile BMC, as is usual in vivo. May play a role in BMC shell biogenesis (PubMed:27063436). Can replace homolog pduA in the pdu operon, cells grow better than wild-type on 1,2-propanediol and vitamin B12. Protein is incorporated into the pdu BMC microcompartment (PubMed:28585808).
  Function: The ethanolamine (EA) catabolic bacterial microcompartment (BMC) probably concentrates low levels of ethanolamine catabolic enzymes, concentrates volatile reaction intermediates, keeps the level of toxic acetaldehyde low, generates enough acetyl-CoA to support cell growth, and maintains a pool of free coenzyme A (CoA) and NAD (Probable) (PubMed:16585748). Deletion of BMC genes (eutK, eutL, eutM) restores growth of eutD deletions, suggesting there are dedicated pools of coenzyme A (CoA) and NAD in the BMC (PubMed:23585538).
  Function: Expression of the eut operon allows this bacteria to use ethanolamine as a carbon, nitrogen and energy source. It relies on cobalamin (vitamin B12) both as a cofactor for the ethanolamine ammonia-lyase (EAL) activity and to induce the operon (PubMed:3045078). EA enhances bacterial survival in macrophages in a concentration-dependent manner, suggesting it is an important nutrient during infection (PubMed:29531136).
  Evidence for the pathway: experimental (PMID:3045078)
Member: Bacterial microcompartment shell vertex protein EutN, gene eutN (STM2464), UniProt P41792
  Location: Bacterial microcompartment
  Function: Probably forms vertices in the bacterial microcompartment (BMC) shell dedicated to ethanolamine degradation. Expression of eutK, eutL, eutM, eutN, eutS (eutSMNLK) in E.coli leads to formation of a single BMC (PubMed:22428024, PubMed:27063436). Coexpression of eutQ with eutSMNLK permits E.coli to make cells with more than one mobile BMC, as is usual in vivo (PubMed:27063436). It may be involved in transporting positively charged molecules into and out of the BMC (By similarity).
  Function: The ethanolamine (EA) catabolic bacterial microcompartment (BMC) probably concentrates low levels of ethanolamine catabolic enzymes, concentrates volatile reaction intermediates, keeps the level of toxic acetaldehyde low, generates enough acetyl-CoA to support cell growth, and maintains a pool of free coenzyme A (CoA) and NAD.
  Function: Expression of the eut operon allows this bacteria to use ethanolamine (EA) as a carbon, nitrogen and energy source. It relies on cobalamin (vitamin B12) both as a cofactor for the ethanolamine ammonia-lyase (EAL) activity and to induce the operon (PubMed:3045078). EA enhances bacterial survival in macrophages in a concentration-dependent manner, suggesting it is an important nutrient during infection (PubMed:29531136).
  Evidence for the pathway: experimental (PMID:3045078)
Member: Probable acetate kinase EutP, gene eutP (STM2469), UniProt P0A208, EC 2.7.2.1
  acetate + ATP <=> acetyl phosphate + ADP [RHEA:11352] PMID:26448059
  Location: Bacterial microcompartment
  Evidence for the pathway: experimental (PMID:3045078)
Member: Acetate kinase EutQ, gene eutQ (STM2468), UniProt Q9ZFV5, EC 2.7.2.1
  acetate + ATP <=> acetyl phosphate + ADP [RHEA:11352] PMID:26448059
  Location: Bacterial microcompartment
  Evidence for the pathway: experimental (PMID:3045078)
Member: HTH-type DNA-binding transcriptional activator EutR, gene eutR (STM2454), UniProt Q9ZFU7
  Function: Activates the transcription of the eut operon, allowing utilization of ethanolamine (EA). Positively regulates its own transcription (Probable) (PubMed:1328159, PubMed:8113167). Probably binds EA and vitamin B12 as effectors (Probable). Competes with ethanolamine ammonia-lysase (EAL, the first enzyme in the EA degradation pathway) for adenosylcobalamin (PubMed:8113167). Ethanolamine-associated signaling mediated via this protein, but not EA degradation, impacts S.typhimurium survival within macrophages. Binds the promoter of ssrB and eutS in vitro; in mouse infection models binding to ssrB probably induces all 4 operons of pathogenicity island SPI-2 (PubMed:26565973).
  Function: Expression of the eut operon allows this bacteria to use ethanolamine (EA) as a carbon, nitrogen and energy source. It relies on cobalamin (vitamin B12) both as a cofactor for the ethanolamine ammonia-lyase (EAL) activity and to induce the operon (PubMed:3045078). EA enhances bacterial survival in macrophages in a concentration-dependent manner, suggesting it is an important nutrient in infection (PubMed:29531136).
  Evidence for the pathway: experimental (PMID:3045078)
Member: Bacterial microcompartment shell protein EutS, gene eutS (STM2470), UniProt Q9ZFV7
  Location: Bacterial microcompartment
  Function: A probably major component of the bacterial microcompartment (BMC) shell dedicated to ethanolamine degradation. Expression of eutK, eutL, eutM, eutN, eutS (eutSMNLK) in E.coli leads to formation of a single BMC; expression of this protein alone can also form BMCs (which may be less tightly closed than eutSMNLK shells). The 'bent' shape of this subunit is required for integration of cargo proteins into these BMCs (PubMed:22428024). Coexpression of eutQ with eutSMNLK permits E.coli to make cells with more than one mobile BMC, as is usual in vivo (PubMed:27063436). Targets at least 2 proteins (EutC and EutE) to the interior of the BMC (PubMed:22428024, PubMed:27063436, PubMed:27450681). Proteins such as EutS containing circularly permuted BMC domains may play a key role in conferring heterogeneity and flexibility in this BMC (Probable).
  Function: The ethanolamine (EA) catabolic bacterial microcompartment (BMC) probably concentrates low levels of ethanolamine catabolic enzymes, concentrates volatile reaction intermediates, keeps the level of toxic acetaldehyde low, generates enough acetyl-CoA to support cell growth, and maintains a pool of free coenzyme A (CoA) and NAD.
  Function: Expression of the eut operon allows this bacteria to use ethanolamine as a carbon, nitrogen and energy source. It relies on cobalamin (vitamin B12) both as a cofactor for the ethanolamine ammonia-lyase (EAL) activity and to induce the operon (PubMed:3045078). EA enhances bacterial survival in macrophages in a concentration-dependent manner, suggesting it is an important nutrient during infection (PubMed:29531136).
  Evidence for the pathway: experimental (PMID:3045078)
Member: Corrinoid adenosyltransferase EutT, gene eutT (STM2467), UniProt Q9ZFV4, EC 2.5.1.154
  2 cob(II)alamin + reduced [electron-transfer flavoprotein] + 2 ATP + 2 H2O = 2 adenosylcob(III)alamin + oxidized [electron-transfer flavoprotein] + 2 phosphate + 2 diphosphate + 3 H(+) [RHEA:66828] PMID:16636051
  2 cob(II)inamide + reduced [electron-transfer flavoprotein] + 2 ATP + 2 H2O = 2 adenosylcob(III)inamide + oxidized [electron-transfer flavoprotein] + 2 phosphate + 2 diphosphate + 3 H(+) [RHEA:66824] PMID:16636051
  Cofactors: a divalent metal cation
  Location: Bacterial microcompartment
  Function: Converts cyanocobalamin (CN-B12) to adenosylcobalamin (AdoCbl), the inducer of the eut operon (PubMed:15516577, PubMed:16636051, PubMed:24336938). Is not active on cobinamide nor other intermediates in the adenosylcobalamin synthetic pathway. Allows full induction of the eut operon (PubMed:15516577). Can use ADP, CTP and dATP in place of ATP, and cobinamide in place of cobalamin, none are as efficiently used as ATP and cobalamin (PubMed:16636051).
  Function: Expression of the eut operon allows this bacteria to use ethanolamine (EA) as a carbon, nitrogen and energy source. It relies on cobalamin (vitamin B12) both as a cofactor for the ethanolamine ammonia-lyase (EAL) activity and to induce the operon (PubMed:3045078). EA enhances bacterial survival in macrophages in a concentration-dependent manner, suggesting it is an important nutrient during infection (PubMed:29531136).
  Evidence for the pathway: experimental (PMID:3045078)
